MNXR205377: reaction in the MetaNetX namespace

Reaction: (S)-carnitine + tridecanoyl-CoA(4-) + H(+) = ACar 13:0 + CoA
Mass and charge balanced.

The same reaction in each source database:
- VMH HMR_2605: Coenzyme A + Tridecanoylcarnitine => L-Carnitine + Tridecanoyl-CoA
- VMH HMR_2607: Coenzyme A + Tridecanoylcarnitine => L-Carnitine + Tridecanoyl-CoA
- VMH HMR_2790: Coenzyme A + Tridecanoylcarnitine => L-Carnitine + Tridecanoyl-CoA
